Organism: Homo sapiens

Regulation collected from pathway and interaction resources:
FOXP3 (Forkhead box protein P3) regulates transcription of [this gene product] [HTRIdb; PMID 20554955]
Binding partners, no direction known: RGS16 [HPRD, Lit-BM-17; PMID 10760272]; RGS2 [HPRD, Lit-BM-17; PMID 10760272]

Intercellular roles and location: intracellular, plasma membrane, plasma membrane transmembrane, transmembrane

Target: GDE1
Identifier: Q9NZC3
Protein name: Glycerophosphodiester phosphodiesterase 1